PDE3B: innate immunity interactions
Curated in InnateDB. Organism: Homo sapiens.

- PDE3B interacts with CEBPD (physical association; PDE3B dna). chromatin immunoprecipitation array, keratinocyte, breast, PMID 21072181